Coq5 (MGI:MGI:1098643)
GO-CAM causal activity model. Organism: Mus musculus.

Other statements:
- Coq5 (located in mitochondrion) [PMID 18614015]